Pathway: fatty acid biosynthesis
Organism: Trichodesmium erythraeum (strain IMS101)

Class: Lipid metabolism

Member: Acyl carrier protein, gene acpP (Tery_0452), UniProt Q119B3
  Location: Cytoplasm
  Function: Carrier of the growing fatty acid chain in fatty acid biosynthesis.
  Evidence for the pathway: by sequence model
Member: Beta-ketoacyl-[acyl-carrier-protein] synthase III, gene fabH (Tery_1817), UniProt Q114K0, EC 2.3.1.180
  malonyl-[ACP] + acetyl-CoA + H(+) = 3-oxobutanoyl-[ACP] + CO2 + CoA [RHEA:12080]
  Location: Cytoplasm
  Evidence for the pathway: by sequence model
